Possible Homo sapiens genes, matched automatically to the figure's text: TYRP1, TNFRSF9, HM13, IDO1, TPH1

Caption: The gastrointestinal tract is the principal location of tryptophan (Trp) metabolism. In humans, Trp is acquired exclusively through dietary intake. Dietary Trp can be processed by three main metabolism routes: (A) the kynurenine pathway (KP), which mainly occurs in both immune and epithelial cells via IDO1, leading to several kynurenine metabolites (KYNs) including ligands for AhR (B) the serotonin production pathway, taking place in enterochromaffin cells (subtype of intestinal epithelial cells) and via TpH1, and finally (C) the direct conversion of Trp by the gut microbiota into several Indoles and derivates, including ligands of the AhR.
Paper: Nutritional Therapy to Modulate Tryptophan Metabolism and Aryl Hydrocarbon-Receptor Signaling Activation in Human Diseases. Mohammed Ghiboub, et al. Nutrients. 2020 Sep;12(9):2846. PMC7551725, F1
Pathway figure: Gastrointestinal tract is the principal location of tryptophan (Trp) metabolism
